Caption: (A) Canonical G protein signaling in the mammalian olfactory system (ACIII, adenylate cyclase III; CNGC, cyclic nucleotide-gated channel).(B) Sato et al. [] propose that insect ORs form ligand-gated nonselective cation channels activated rapidly by odors in the absence of G-protein signaling.(C) Wicher et al. [] propose that the variable ORx subunit is a G protein-coupled receptor and that OR83b is a cyclic nucleotide-gated ion channel. Odor activation of ORx triggers two pathways, a fast short ionotropic pathway and a slow prolonged metabotropic pathway. The metabotropic pathway involves Gs coupling of ORx, leading to the production of intracellular cAMP, which activates OR83b.(D) Integrative model of insect olfactory signal transduction proposed in this review article. See text for details. Abbreviations: CaM, calmodulin; PKC, protein kinase C; PKA, protein kinase A; PKG, protein kinase G; PLC, phospholipase C; AC, adenylate cyclase; GC, guanylate cyclase.
Paper: Controversy and Consensus: Non-Canonical Signaling Mechanisms in the Insect Olfactory System. Takao Nakagawa, et al. Curr Opin Neurobiol. ;19(3):284-292. PMC2752668, Figure 3
Pathway figure: Controversy and Consensus: Non-Canonical Signaling Mechanisms in the Insect Olfactory System
